Organism: Homo sapiens
Assembly: Homodecamer

Components:
- PYCR1 (Pyrroline-5-carboxylate reductase 1, mitochondrial, UniProt P32322), 10 copies

EC: 1.5.1.2
Reactome: R-HSA-70662
Evidence: physical interaction evidence used in manual assertion (ECO:0000353); intact:EBI-848636

Complex: Pyrroline-5-carboxylate reductase 1 complex
Complex Portal accession: CPX-2085
Also called: Pyrroline-5-carboxylate reductase homomultimer; Pyrroline-5-carboxylate reductase 1 homo-oligomer

Catalyzes the transfer of a reducing equivalent from NAD(P)H to pyrroline-5-carboxylate, yielding products NAD(P)+ and proline.

Properties: The erythrocyte oligomer preferentially oxidises NADPH over NADH. May also exist as homododecamer.

Gene Ontology: pyrroline-5-carboxylate reductase activity (GO:0004735); proline biosynthetic process (GO:0006561); pyrroline-5-carboxylate reductase complex (GO:1902792)